Phosphatidylinositol signaling system (SABIO-RK pathway)

1. ATP + 1-Phosphatidyl-1D-myo-inositol 5-phosphate <-> ADP + 1-Phosphatidyl-D-myo-inositol 4,5-bisphosphate
   1-phosphatidylinositol-5-phosphate 4-kinase (EC 2.7.1.149): Homo sapiens PIP4K2A (P48426), PIP4K2B (P78356)
2. H2O + D-myo-Inositol 1,3-bisphosphate <-> Phosphate + 1D-myo-Inositol 1-phosphate
   phosphatidylinositol-3-phosphatase (EC 3.1.3.64): Rattus norvegicus
3. CTP + 1,2-Diacyl-sn-glycerol 3-phosphate <-> Diphosphate + CDP-1,2-diacylglycerol
   phosphatidate cytidylyltransferase (EC 2.7.7.41): Bacillus subtilis cdsA (O31752)
   activators (+): K+; Mg2+
4. ADP + myo-Inositol hexakisphosphate <-> ATP + 1D-myo-Inositol 1,3,4,5,6-pentakisphosphate
   inositol-pentakisphosphate 2-kinase (EC 2.7.1.158): Homo sapiens IPPK (Q9H8X2)
5. H2O + 1-Phosphatidyl-D-myo-inositol 4,5-bisphosphate <-> 1,2-Diacyl-sn-glycerol + D-myo-Inositol 1,4,5-trisphosphate
   phosphoinositide phospholipase C (EC 3.1.4.11): Bos taurus PLCB1 (P10894); Homo sapiens PLCB2 (Q00722), PLCD3 (Q8N3E9); Mammalia; Oryctolagus cuniculus; Rattus norvegicus Plcb1 (P10687), Plcd1 (P10688), RHOA (P61586), Plce1 (Q99P84)
   activators (+): 1,2-Diacyl-sn-glycerol 3-phosphate; Ca2+; RhoA
   cofactors: Ca2+
6. H2O + 1-Phosphatidyl-D-myo-inositol 4,5-bisphosphate <-> Phosphate + 1-Phosphatidyl-1D-myo-inositol 4-phosphate
   phosphoinositide 5-phosphatase (EC 3.1.3.36): Arabidopsis thaliana IP5P14 (Q9SKB7); Homo sapiens INPP5B (P32019); Oryctolagus cuniculus
   inositol-phosphate phosphatase (EC 3.1.3.25): Homo sapiens
   activators (+): Mg2+
   cofactors: Mg2+
7. ATP + 1-Phosphatidyl-D-myo-inositol 4,5-bisphosphate <-> ADP + Phosphatidylinositol-3,4,5-trisphosphate
   phosphatidylinositol-4,5-bisphosphate 3-kinase (EC 2.7.1.153): Homo sapiens IPMK (Q8NFU5); Rattus norvegicus Ipmk (Q99NI4); Saccharomyces cerevisiae ARG82 (P07250)
8. H2O + 1D-myo-Inositol 1-phosphate <-> Phosphate + myo-Inositol
   inositol-phosphate phosphatase (EC 3.1.3.25): Actinidia deliciosa Q5U789; Archaeoglobus fulgidus; Bos taurus IMPA1 (P20456); Escherichia coli; Homo sapiens IMPA1 (P29218); Lilium longiflorum; Methanocaldococcus jannaschii suhB (Q57573); Rattus norvegicus; Saccharomyces cerevisiae; Thermotoga maritima
   inositol-1,4-bisphosphate 1-phosphatase (EC 3.1.3.57): Bos taurus INPP1 (P21327)
   inhibitors (-): (1S)-phosphoryloxy-(2R,4S)-dihydroxycyclohexane; Ca2+; Li+; Phosphate; Zn2+
   cofactors: Mg2+
9. CDP-1,2-diacylglycerol + myo-Inositol <-> CMP + 1-Phosphatidyl-D-myo-inositol
   CDP-diacylglycerol---inositol 3-phosphatidyltransferase (EC 2.7.8.11): Arabidopsis thaliana PIS1 (Q8LBA6); Canis familiaris; Rattus norvegicus Cdipt (P70500); Saccharomyces cerevisiae PIS1 (P06197)
   inhibitors (-): Ca2+
   cofactors: Mg2+; Mn2+
10. ATP + 1,2-Diacyl-sn-glycerol <-> ADP + 1,2-Diacyl-sn-glycerol 3-phosphate
   diacylglycerol kinase (EC 2.7.1.107): Drosophila melanogaster rdgA (Q09103); Sus scrofa DGKA (P20192)
   activators (+): 3alpha,12alpha-Dihydroxy-5beta-cholanate; Dioleoylphosphatidylcholine
   inhibitors (-): Phosphatidylinositol
   cofactors: Mg2+
11. ATP + D-myo-Inositol 1,4,5-trisphosphate <-> ADP + 1D-myo-Inositol 1,3,4,5-tetrakisphosphate
   inositol-trisphosphate 3-kinase (EC 2.7.1.127): Rattus norvegicus Itpkc (Q80ZG2)
   activators (+): Calmodulin
   cofactors: Ca2+
12. H2O + D-myo-Inositol 1,4,5-trisphosphate <-> Phosphate + 1D-myo-Inositol 1,4-bisphosphate
   phosphoinositide 5-phosphatase (EC 3.1.3.36): Schizosaccharomyces pombe syj1 (O43001)
   inositol-polyphosphate 5-phosphatase (EC 3.1.3.56): Arabidopsis thaliana IP5P12 (O80560), IP5P14 (Q9SKB7), IP5P13 (Q9SYK4); Bos taurus; Rattus norvegicus
   activators (+): Mg2+
   inhibitors (-): 2,3-Bisphosphoglycerate; Ca2+; Inositol 3,5,6-trisphosphate
   cofactors: Co2+; Mg2+; Mn2+; Ni2+
13. ATP + 1-Phosphatidyl-1D-myo-inositol 4-phosphate <-> ADP + 1-Phosphatidyl-D-myo-inositol 4,5-bisphosphate
   1-phosphatidylinositol-4-phosphate 5-kinase (EC 2.7.1.68): Homo sapiens; Mus musculus Pip5k1c (O70161), Pip5k1b (P70181), Pip5k1a (P70182); Rattus norvegicus
   cofactors: Mg2+
14. ATP + 1-Phosphatidyl-1D-myo-inositol 4-phosphate <-> ADP + 1-Phosphatidyl-1D-myo-inositol 3,4-bisphosphate
   phosphatidylinositol-4-phosphate 3-kinase (EC 2.7.1.154): Homo sapiens PIK3C2A (O00443)
   cofactors: Mg2+
15. H2O + Phosphatidylinositol-3,4,5-trisphosphate <-> Phosphate + 1-Phosphatidyl-D-myo-inositol 4,5-bisphosphate
   phosphatidylinositol-3,4,5-trisphosphate 3-phosphatase (EC 3.1.3.67): Rattus norvegicus Ptprq (O88488)
16. ATP + 1-Phosphatidyl-D-myo-inositol <-> ADP + 1-Phosphatidyl-1D-myo-inositol 4-phosphate
   1-phosphatidylinositol 4-kinase (EC 2.7.1.67): Homo sapiens PI4KA (P42356); Rattus norvegicus
   cofactors: Mg2+
17. ATP + 1-Phosphatidyl-D-myo-inositol <-> ADP + 1-Phosphatidyl-1D-myo-inositol 3-phosphate
   phosphatidylinositol 3-kinase (EC 2.7.1.137): Bos taurus PIK3CA (P32871); Homo sapiens PIK3C2A (O00443)
   inhibitors (-): LY294002; Wortmannin
   cofactors: Mg2+
18. H2O + 1D-myo-Inositol 1,3,4,5-tetrakisphosphate <-> Phosphate + 1D-myo-Inositol 1,3,4-trisphosphate
   phosphoinositide 5-phosphatase (EC 3.1.3.36): Homo sapiens INPPL1 (O15357); Schizosaccharomyces pombe syj1 (O43001)
   cofactors: Mg2+
19. H2O + 1D-myo-Inositol 1,4-bisphosphate <-> Phosphate + myo-Inositol 4-phosphate
   inositol-1,4-bisphosphate 1-phosphatase (EC 3.1.3.57): Bos taurus INPP1 (P21327); Rattus norvegicus
   3'(2'),5'-bisphosphate nucleotidase (EC 3.1.3.7): Escherichia coli cysQ (P22255); Mus musculus Bpnt1 (Q9Z0S1); Rattus norvegicus Bpnt1 (Q9Z1N4); Saccharomyces cerevisiae MET22 (P32179)
   activators (+): Mg2+
   inhibitors (-): Ca2+; Li+; Mn2+
   cofactors: Mg2+
20. H2O + 1-Phosphatidyl-1D-myo-inositol 3,4-bisphosphate <-> Phosphate + 1-Phosphatidyl-1D-myo-inositol 4-phosphate
21. H2O + 1-Phosphatidyl-1D-myo-inositol 3-phosphate <-> Phosphate + 1-Phosphatidyl-D-myo-inositol
   phosphatidylinositol-3-phosphatase (EC 3.1.3.64): Homo sapiens MTM1 (Q13496)
22. ATP + 1-Phosphatidyl-1D-myo-inositol 3-phosphate <-> ADP + 1-Phosphatidyl-1D-myo-inositol 3,5-bisphosphate
23. H2O + 1D-myo-Inositol 1,3,4-trisphosphate <-> Phosphate + D-myo-Inositol 3,4-bisphosphate
   inositol-1,4-bisphosphate 1-phosphatase (EC 3.1.3.57): Bos taurus INPP1 (P21327)
   3'(2'),5'-bisphosphate nucleotidase (EC 3.1.3.7): Mus musculus Bpnt1 (Q9Z0S1)
   inhibitors (-): 1D-myo-Inositol 1,4-bisphosphate; Li+
   cofactors: Mg2+
24. ATP + 1D-myo-Inositol 1,3,4-trisphosphate <-> ADP + 1D-myo-Inositol 1,3,4,6-tetrakisphosphate
   inositol-1,3,4-trisphosphate 5/6-kinase (EC 2.7.1.159): Homo sapiens ITPK1 (Q13572)
   inositol-trisphosphate 3-kinase (EC 2.7.1.127): Rattus norvegicus Itpka (P17105), Itpkb (P42335), Itpkc (Q80ZG2)
25. H2O + myo-Inositol 4-phosphate <-> Phosphate + myo-Inositol
   inositol-phosphate phosphatase (EC 3.1.3.25): Bos taurus IMPA1 (P20456); Rattus norvegicus
   activators (+): Mg2+
   inhibitors (-): Li+
   cofactors: Mg2+
26. H2O + D-myo-Inositol 3,4-bisphosphate <-> Phosphate + 1D-myo-Inositol 3-phosphate
27. ATP + 1D-myo-Inositol 1,3,4,6-tetrakisphosphate <-> ADP + 1D-myo-Inositol 1,3,4,5,6-pentakisphosphate
   inositol-polyphosphate multikinase (EC 2.7.1.151): Homo sapiens IPMK (Q8NFU5)
28. H2O + 1D-myo-Inositol 3-phosphate <-> Phosphate + myo-Inositol
   inositol-phosphate phosphatase (EC 3.1.3.25): Bos taurus IMPA1 (P20456); Escherichia coli; Homo sapiens IMPA1 (P29218); Lilium longiflorum; Rattus norvegicus Impa1 (P97697)
   activators (+): Mg2+
   inhibitors (-): Ca2+; Cu2+; Li+; Mn2+; myo-Inositol 4-phosphate
   cofactors: Mg2+